In Vitro Metabolic Study of Four Synthetic Cathinones: 4-MPD, 2-NMC, 4F-PHP and bk-EPDP
In Vitro Metabolic Study of Four Synthetic Cathinones: 4-MPD, 2-NMC, 4F-PHP and bk-EPDP. Ivana Gavrilović, et al. Metabolites. 2022 Feb;12(2):115. PMC8877857, F7

Proposed metabolic pathway of 4F-PHP (metabolite numbering according to ).
